Steryl-Esters (cpd28197) in ModelSEED biochemistry

formula C20H30O2R2, charge 0; SMILES *C(=O)OC1CCC2(C)C(CCC3C4CCC(*)C4(C)CCC32)C1

Synonyms: 3-hydroxysteroid ester; 3-hydroxysteroid esters; a steroid ester; a sterol ester; a steryl-ester

MetaCyc Steryl-Esters; ChEBI 35915

Formed in:
- Lecithin + Sterols <=> 2-Lysophosphatidylcholines + Steryl-Esters (rxn17473, EC 2.3.1.43)
- 1,2-Diacyl-sn-glycerol + Sterols <=> CPD-504 + Steryl-Esters (rxn17480, EC 2.3.1.73)
- Lecithin + Sterols <=> Steryl-Esters + 1-Acylglycero-Phosphocholines (rxn37914, EC 2.3.1.43)
- 1,2-Diacyl-sn-glycerol + Sterols <=> Steryl-Esters + 1-Acyl-sn-glycerols (rxn42604, EC 2.3.1.73)
- Sterols + a 1,2-diacyl-sn-glycerol <=> Steryl-Esters + 1-Acyl-sn-glycerols (rxn48824)
- Sterols + a 1,2-diacyl-sn-glycero-3-phosphocholine <=> Steryl-Esters + a 1-acyl-sn-glycero-3-phosphocholine (rxn49394)
- C26-CoA + Sterols <=> CoA + Steryl-Esters (rxn54737)
- NADPH + O2 + H+ + Oxosteroids <=> H2O + NADP + Steryl-Esters (rxn59678)
Consumed in:
- H2O + Steryl-Esters <=> Fatty-Acids + Sterols (rxn27219, EC 3.1.1.13)
- H2O + Steryl-Esters <=> Carboxylic acid + Sterols (rxn48598)